Glc2Man9GlcNAc2-proteins (cpd36522) in ModelSEED biochemistry

formula C86H143N4O67R2, charge 1; SMILES *[NH2+][C@@H](CC(=O)N[C@@H]1O[C@H](CO)[C@@H](O[C@@H]2O[C@H](CO)[C@@H](O[C@@H]3O[C@H](CO[C@H]4O[C@H](CO[C@H]5O[C@H](CO)[C@@H](O)[C@H](O)[C@@H]5O[C@H]5O[C@H](CO)[C@@H](O)[C@H](O)[C@@H]5O)[C@@H](O)[C@H](O[C@H]5O[C@H](CO)[C@@H](O)[C@H](O)[C@@H]5O[C@H]5O[C@H](CO)[C@@H](O)[C@H](O)[C@@H]5O)[C@@H]4O)[C@@H](O)[C@H](O[C@H]4O[C@H](CO)[C@@H](O)[C@H](O)[C@@H]4O[C@H]4O[C@H](CO)[C@@H](O)[C@H](O)[C@@H]4O[C@H]4O[C@H](CO)[C@@H](O)[C@H](O[C@H]5O[C@H](CO)[C@@H](O)[C@H](O[C@H]6O[C@H](CO)[C@@H](O)[C@H](O)[C@H]6O)[C@H]5O)[C@@H]4O)[C@@H]3O)[C@H](O)[C@H]2NC(C)=O)[C@H](O)[C@H]1NC(C)=O)C(*)=O

Synonyms: Glc2Man9(GlcNAc)2-[protein]; N(4)-(alpha-D-Glc-(1->3)-alpha-D-Glc-(1->3)-alpha-D-Man-(1->2)-alpha-D-Man-(1->2)-alpha-D-Man-(1->3)-[alpha-D-Man-(1->2)-alpha-D-Man-(1->3)-[alpha-D-Man-(1->2)-alpha-D-Man-(1->6)]-alpha-D-Man-(1->6)]-beta-D-Man-(1->4)-beta-D-GlcNAc-(1->4)-alpha-D-GlcNAc)-L-Asn residue; N(4)-(alpha-D-Glc-(1->3)-alpha-D-Glc-(1->3)-alpha-D-Man-(1->2)-alpha-D-Man-(1->2)-alpha-D-Man-(1->3)-[alpha-D-Man-(1->2)-alpha-D-Man-(1->3)-[alpha-D-Man-(1->2)-alpha-D-Man-(1->6)]-alpha-D-Man-(1->6)]-beta-D-Man-(1->4)-beta-D-GlcNAc-(1->4)-beta-D-GlcNAc)-L-Asn residue; N-{alpha-D-Glc-(1->3)-alpha-D-Glc-(1->3)-alpha-D-Man-(1->2)-alpha-D-Man-(1->2)-alpha-D-Man-(1->3)-[alpha-D-Man-(1->2)-alpha-D-Man-(1->3)-[alpha-D-Man-(1->2)-alpha-D-Man-(1->6)]-alpha-D-Man-(1->6)]-beta-D-Man-(1->4)-beta-D-GlcNAc-(1->4)-beta-D-GlcNAc}-L-Asn residue; a -[(glucosyl)2(mannosyl)9(N-acetylglucosaminyl)2]-L-asparaginyl-[protein]; an [alpha-D-Glc-(1->3)-alpha-D-Glc-(1->3)-alpha-D-Man-(1->2)-alpha-D-Man-(1->2)-alpha-D-Man-(1->3)-{alpha-D-Man-(1->2)-alpha-D-Man-(1->3)-[alpha-D-Man-(1->2)-alpha-D-Man-(1->6)]-alpha-D-Man-(1->6)}-beta-D-Man-(1->4)-beta-D-GlcNAc-(1->4)-beta-D-GlcNAc]-N-Asn-[protein]

MetaCyc Glc2Man9GlcNAc2-proteins; ChEBI 59082

Formed in:
- H2O + CPD-18077 <=> beta-D-Glucose + Glc2Man9GlcNAc2-proteins (rxn42227, EC 3.2.1.106)
Consumed in:
- H2O + Glc2Man9GlcNAc2-proteins <=> alpha-D-Glucose + GlcMan9GlcNAc2-proteins (rxn47425)